Schematic summary of the proposed mechanism for TGF-Beta-mediated regulation of oxidant/antioxidant balance and IL-6 release in ASMCs
TGF-β regulates Nox4, MnSOD and catalase expression, and IL-6 release in airway smooth muscle cells. Charalambos Michaeloudes, et al. Am J Physiol Lung Cell Mol Physiol. 2011 Feb;300(2):L295-L304. PMC3043811, F8

Schematic summary of the proposed mechanism for TGF-β-mediated regulation of oxidant/antioxidant balance and IL-6 release in ASMCs. Early release of ROS in response to TGF-β activates the Smad pathway leading to upregulation of Nox4 and IL-6 expression and downregulation of catalase and MnSOD expression. Activation of PI3K also contributes to the upregulation of Nox4 and IL-6. The upregulation of Nox4 may also contribute to the regulation of MnSOD expression but not of catalase or of IL-6. The resulting oxidant/antioxidant imbalance leads to increased levels of intracellular ROS.

Text mining of the figure suggests these Homo sapiens genes: TGFB3, IL6, TGFB1, PIK3CD, TGFB2, PIK3CB, PIK3R5, PIK3CA, SMAD3, PIK3R3, PIK3R6, NOX4, PIK3R4, PIK3CG
